Kulyashov2020 - Genome-Scale Metabolic Model for Geobacillus icigianus (BioModels BIOMD0000001091): Fatty acid elongation
Organism: Geobacillus icigianus
18 reactions and 27 genes.
The model assigns no subsystems; reactions are grouped by the KEGG pathway of their KEGG reaction, so a group may be only a fragment of its pathway.

- (S)-3-Hydroxyhexadecanoyl-CoA + NAD <=> 3-Oxopalmitoyl-CoA + H+ + NADH in the cytosol. (S)-3-Hydroxyhexadecanoyl-CoA:NAD+ oxidoreductase (EC 1.1.1.211, 1.1.1.35), encoded by (EP10_12560 and KFX35510.1 and EP10_03770 and EP10_17485) or (EP10_12560 and EP10_03770 and KFX35510.1 and EP10_17485).
- Acetyl-CoA + Myristoyl-CoA <=> 3-Oxopalmitoyl-CoA + CoA in the cytosol. myristoyl-CoA:acetylCoA C-myristoyltransferase (EC 2.3.1.16, 2.3.1.155), encoded by EP10_13755 or (EP10_17490 and EP10_18145 and EP10_03775 and EP10_12565).
- Acetyl-CoA + Hexanoyl-CoA <=> 3-Oxooctanoyl-CoA + CoA in the cytosol. Hexanoyl-CoA:acetyl-CoA C-acyltransferase (EC 2.3.1.16), encoded by EP10_13755 or (EP10_03775 and EP10_12565 and EP10_18145 and EP10_17490).
- (S)-Hydroxyoctanoyl-CoA + NAD <=> 3-Oxooctanoyl-CoA + H+ + NADH in the cytosol. (S)-hydroxyoctanoyl-CoA:NAD+ oxidoreductase (EC 1.1.1.211, 1.1.1.35), encoded by (EP10_12560 and KFX35510.1 and EP10_03770 and EP10_17485) or (EP10_12560 and KFX35510.1 and EP10_03770 and EP10_17485).
- (S)-Hydroxydecanoyl-CoA <=> (2E)-Decenoyl-CoA + H2O in the cytosol. (S)-Hydroxydecanoyl-CoA hydro-lyase (EC 4.2.1.17, 4.2.1.74), encoded by EP10_18135 and KFX34218.1 and KFX33335.1 and EP10_09775 and EP10_06060 and KFX31668.1 and EP10_12550 and KFX33662.1 and KFX34694.1 and KFX32533.1 and EP10_14565 and KFX31000.1 and EP10_12545 and KFX32534.1.
- (S)-3-Hydroxydodecanoyl-CoA <=> (2E)-Dodecenoyl-CoA + H2O in the cytosol. (S)-3-Hydroxydodecanoyl-CoA hydro-lyase (EC 4.2.1.17, 4.2.1.74), encoded by EP10_18135 and KFX34218.1 and KFX33335.1 and EP10_09775 and EP10_06060 and KFX31668.1 and EP10_12550 and KFX33662.1 and KFX34694.1 and KFX32533.1 and EP10_14565 and KFX31000.1 and EP10_12545 and KFX32534.1.
- (S)-3-Hydroxytetradecanoyl-CoA + NAD <=> 3-Oxotetradecanoyl-CoA + H+ + NADH in the cytosol. (S)-3-Hydroxytetradecanoyl-CoA:NAD+ oxidoreductase (EC 1.1.1.211, 1.1.1.35), encoded by (EP10_12560 and EP10_03770 and KFX35510.1 and EP10_17485) or (EP10_12560 and KFX35510.1 and EP10_03770 and EP10_17485).
- Acetyl-CoA + Lauroyl-CoA <=> 3-Oxotetradecanoyl-CoA + CoA in the cytosol. Lauroyl-CoA:acetyl-CoA C-acyltransferase (EC 2.3.1.16), encoded by EP10_13755 or (EP10_03775 and EP10_12565 and EP10_18145 and EP10_17490).
- (S)-3-Hydroxyhexadecanoyl-CoA <=> H2O + (2E)-Hexadecenoyl-CoA in the cytosol. (S)-3-Hydroxyhexadecanoyl-CoA hydro-lyase (EC 4.2.1.17, 4.2.1.74), encoded by EP10_18135 and KFX34218.1 and EP10_12545 and KFX33335.1 and EP10_09775 and EP10_06060 and KFX31668.1 and EP10_12550 and KFX33662.1 and KFX32533.1 and EP10_14565 and KFX31000.1 and KFX34694.1 and KFX32534.1.
- (S)-Hydroxydecanoyl-CoA + NAD <=> 3-Oxodecanoyl-CoA + H+ + NADH in the cytosol. (S)-hydroxydecanoyl-CoA:NAD+ oxidoreductase (EC 1.1.1.211, 1.1.1.35), encoded by (EP10_12560 and EP10_03770 and KFX35510.1 and EP10_17485) or (EP10_12560 and EP10_03770 and KFX35510.1 and EP10_17485).
- Acetyl-CoA + Octanoyl-CoA <=> 3-Oxodecanoyl-CoA + CoA in the cytosol. Octanoyl-CoA:acetyl-CoA C-acyltransferase (EC 2.3.1.16), encoded by EP10_13755 or (EP10_03775 and EP10_12565 and EP10_18145 and EP10_17490).
- (S)-Hydroxyoctanoyl-CoA <=> H2O + (2E)-Octenoyl-CoA in the cytosol. (S)-Hydroxyoctanoyl-CoA hydro-lyase (EC 4.2.1.17, 4.2.1.74), encoded by EP10_18135 and KFX34218.1 and KFX33335.1 and EP10_09775 and EP10_06060 and KFX31668.1 and EP10_12550 and KFX33662.1 and KFX34694.1 and KFX32533.1 and EP10_14565 and KFX31000.1 and EP10_12545 and KFX32534.1.
- Acetyl-CoA + Decanoyl-CoA <=> 3-Oxododecanoyl-CoA + CoA in the cytosol. Decanoyl-CoA:acetyl-CoA C-acyltransferase (EC 2.3.1.16), encoded by EP10_13755 or (EP10_17490 and EP10_18145 and EP10_03775 and EP10_12565).
- (S)-3-Hydroxydodecanoyl-CoA + NAD <=> 3-Oxododecanoyl-CoA + H+ + NADH in the cytosol. (S)-3-hydroxydodecanoyl-CoA:NAD+ oxidoreductase (EC 1.1.1.211, 1.1.1.35), encoded by (EP10_12560 and KFX35510.1 and EP10_03770 and EP10_17485) or (EP10_12560 and EP10_03770 and KFX35510.1 and EP10_17485).
- (S)-3-Hydroxyacyl-CoA + NAD <=> 3-Oxoacyl-CoA + H+ + NADH in the cytosol. (3S)-3-Hydroxyacyl-CoA:NAD+ oxidoreductase (EC 1.1.1.211, 1.1.1.-, 1.1.1.35), encoded by EP10_12560 and EP10_03770 and KFX35510.1 and EP10_17485.
- (S)-Hydroxyhexanoyl-CoA + NAD <=> 3-Oxohexanoyl-CoA + H+ + NADH in the cytosol. (S)-hydroxyhexanoyl-CoA:NAD+ oxidoreductase (EC 1.1.1.211, 1.1.1.35), encoded by (EP10_12560 and KFX35510.1 and EP10_03770 and EP10_17485) or (EP10_12560 and EP10_03770 and KFX35510.1 and EP10_17485).
- Acetyl-CoA + Butyryl-CoA <=> 3-Oxohexanoyl-CoA + CoA in the cytosol. butanoyl-CoA:acetyl-CoA C-butanoyltransferase (EC 2.3.1.9, 2.3.1.16), encoded by EP10_13755 or (EP10_03775 and EP10_12565 and EP10_18145 and EP10_17490) or (KFX35511.1 and EP10_17490 and KFX31217.1 and EP10_18145 and EP10_12565 and KFX31820.1 and EP10_03775 and KFX31002.1).
- (S)-3-Hydroxytetradecanoyl-CoA <=> H2O + (2E)-Tetradecenoyl-CoA in the cytosol. (S)-3-Hydroxytetradecanoyl-CoA hydro-lyase (EC 4.2.1.17, 4.2.1.74), encoded by EP10_18135 and KFX34218.1 and KFX33335.1 and EP10_09775 and EP10_06060 and KFX31668.1 and EP10_12550 and KFX33662.1 and KFX34694.1 and KFX32533.1 and EP10_14565 and KFX31000.1 and EP10_12545 and KFX32534.1.

Genes: EP10_12560, KFX35510.1, EP10_03770, EP10_17485, EP10_13755, EP10_03775, EP10_12565, EP10_18145, EP10_17490, EP10_18135, KFX34218.1, KFX33335.1, EP10_09775, EP10_06060, KFX31668.1, EP10_12550, KFX33662.1, KFX34694.1, KFX32533.1, EP10_14565, KFX31000.1, EP10_12545, KFX32534.1, KFX35511.1, KFX31217.1, KFX31820.1, KFX31002.1